Relations of Homo sapiens BFSP2 in Comparative Toxicogenomics Database, through Pathway Commons

BFSP2 is affected by 17beta-estradiol [PMID 19619570]; 2,3,7,8-tetrachlorodibenzodioxine [PMID 19619570]; aflatoxin B1 [PMID 27153756]; benzo[a]pyrene [PMID 27901495]; bisphenol A [PMID 31601247]; diethylstilbestrol [PMID 19371625]; valproic acid [PMID 29154799].